GGN (Homo sapiens): relations recorded in Comparative Toxicogenomics Database

GGN is affected by N(alpha)-methyl-L-tryptophan [PMID 31054353]; Resveratrol [PMID 23557933]; S-(1,2-dichlorovinyl)-L-cysteine [PMID 35811015]; benzo[a]pyrene [PMID 27901495]; cisplatin [PMID 27392435]; lipopolysaccharide [PMID 35811015]; paracetamol [PMID 29067470, 33387578]; titanium dioxide [PMID 34973136].